Regulated operon: yrvE-apt
Organism: Bacillus subtilis 168
Source: DBTBS 4.1

Genes
Genes Synonyms Direction Genome position Function COG ID
yrvE
- 2822645..2825005

 
apt
- 2822901..2823413 COG0503F

Operon evidence: Northern blotting (3.0 kb transcript)
Reference: Nickel M, et al. (2004)
Comments: Internal promoter in front of apt, leading to a 0.6 kb transcript. Readthrough at this terminator leads to a 5.8 kb yrvE-apt-relA-yrvI transcript and a 3.3 kb apt-relA-yrvI transcript.

Promoters

No Data

Terminator

Terminator sequence Absolute position Position from stop codon Free energy [kcal/mol] Downstream of
AAAAAGCACTCCATGTCAGGGTGCTTTTTTCCTATTGTT
     >>>>>>       <<<<<<
2822861..2822879
22..40
-8.8
apt
